Type: protein
Organism: Homo sapiens

Curated causal relations that act on it:
- PICK1 (PRKCA-binding protein) up-regulates the activity of [this protein] by relocalization.
  Evidence (PMID 11802773; Rattus norvegicus, neuron): we found that the PDZ domain-containing protein PICK1 (protein interacting with C kinase) interacts specifically with the C-termini of BNC1 and ASIC. Our studies showing association of recombinant PICK1 with ASIC and BNC1, and the presence of both PICK1 and ASIC in the synaptosomal fraction
- PRKACA (cAMP-dependent protein kinase catalytic subunit alpha) acts, with unknown effect, on [this protein] by phosphorylation at Ser479 (QKEAKRSsADKGVAL).
  Evidence (PMID 12578970; Homo sapiens, brain): We found that protein kinase a phosphorylation of ser-479 in the [this protein] c terminus interfered with pick1 binding.

Regulated entity: ASIC1
Identifier: P78348
Protein name: Acid-sensing ion channel 1